Organism: Xanthomonas oryzae pv. oryzae (strain KACC10331 / KXO85)

Sub-pathway: L-kynurenine from L-tryptophan
Step 1 of 2: Tryptophan 2,3-dioxygenase, gene kynA (XOO4075), UniProt Q5GVE4, EC 1.13.11.11
  L-tryptophan + O2 = N-formyl-L-kynurenine [RHEA:24536]
  Cofactors: heme
  Evidence for the pathway: by sequence model

Pathway: L-tryptophan degradation via kynurenine pathway (amino-acid degradation) in Xanthomonas oryzae pv. oryzae (strain KACC10331 / KXO85).
